Source: MetaCyc pathway diagram

Processes:
1. κ-carrageenose + H2O => neocarratetraose 4-O-disulfate + neocarrabiose sulfate
   catalysed by: CgkA
2. neocarratetraose 4-O-disulfate + H2O => sulfate + H+ + neocarratetraose 4-O-sulfate
   catalysed by: neocarrabiose sulfate/neotetraose disulfate 4-sulfatase
3. H2O + neocarratetraose 4-O-sulfate => neocarrabiose sulfate + neocarrabiose
   catalysed by: neocarratetraose 4-O-monosulfate β-hydrolase
4. H2O + neocarrabiose sulfate => neocarrabiose + sulfate + H+
   catalysed by: neocarrabiose sulfate/neotetraose disulfate 4-sulfatase (needs or is activated by Na+) (inhibited by phosphate)

The pathway described above is: κ-carrageenan degradation

Identifier: PWY-6821
